Curated chemical-gene interactions, Comparative Toxicogenomics Database
Organism: Mus musculus

The compound results in increased expression of mRNA:
- Ier3 (PMID 15799026)

The compound results in decreased expression of mRNA:
- Zfp11 (PMID 15799026)

Compound: dipropylacetamide (MeSH C004651)
